Schematic model of how TG NPs ameliorate CKD progression
Promising therapeutic effect of thapsigargin nanoparticles on chronic kidney disease through the activation of Nrf2 and FoxO1. Fong-Yu Cheng, et al. Aging (Albany NY). 2019 Nov 15;11(21):9875-9892. PMC6874456, F8

Schematic model of how TG NPs ameliorate CKD progression. TG NPs could induce the UPR pathway in kidney cells. Furthermore, TG NPs protected kidney cells against oxidative stress-induced cell death through the activation of Nrf2 and FoxO1. In addition, TG NPs induced autophagy that may inhibit CKD progression.

Text mining of the figure suggests these Homo sapiens genes: NPS, TG, ATF6
